# NR2F2
Type: protein
Organism: Homo sapiens
Identifier: P24468
Protein name: COUP transcription factor 2

Targets:
NR2F2 up-regulates NR2F1 by binding. PMID 10900149
NR2F2 up-regulates RXRA by binding. PMID 10900149
NR2F2 down-regulates MYOD1 by binding. PMID 9826778
NR2F2 increases the expression of NR3C1 by transcriptional regulation (indirect). PMID 14739255